# GPR39
Class: G protein-coupled receptor
Family: Class A Orphans with emerging pharmacology
Genes: human GPR39; mouse Gpr39; rat Gpr39

Ligands:
Endogenous: Zn2+ (agonist; human; PMID 16959833)
compound 1 [PMID: 24900608] (agonist, full agonist; pEC50 4.9-7.2; human; PMID 24900608)
compound 15 [PMID: 25313322] (agonist, full agonist; pEC50 9.1; human; PMID 25313322)